R-S-S-R (cpd14474) in ModelSEED biochemistry

formula R2S2, charge 0, mass 66.0; SMILES *SS*

Synonyms: Oxidized thiol-containing reductant; R'-S-S-R'; Thiol-containing reductant disulfide form

KEGG C15496

Formed in:
- 2 RSH + ROOH <=> H2O + ROH + R-S-S-R (rxn07199, EC 1.11.1.15)
- 2 RSH + ROOH <=> H2O + Alcohol + R-S-S-R (rxn12013, EC 1.11.1.15)
- ROOH + 2 Thiol-containing reductant <=> H2O + Alcohol + R-S-S-R (rxn39796)